Type: complex
Organism: Homo sapiens

Curated causal relations that act on it:
- PAMPs (stimulus) up-regulates the quantity of [this complex] (indirect).
  Evidence (PMID 15972951; Homo sapiens, blood serum): In the early phase, LPS enhanced anti-MPO IgG-induced glomerular neutrophil accumulation.  using bacterial lipopolysaccharide (LPS) as the proinflammatory stimulus.
- TNF (Tumor necrosis factor) up-regulates [this complex] (indirect).
  Evidence (PMID 15972951; Mus musculus, blood serum): Second, LPS-mediated aggravation of anti-MPO IgG-induced glomerulonephritis was attenuated, but not prevented, by pretreatment with neutralizing anti-TNF-α antibodies.
- MPO (Myeloperoxidase) up-regulates the activity of [this complex] by binding.
  Evidence (PMID 15972951; Homo sapiens, blood serum): Wegener's granulomatosis, microscopic polyangiitis, Churg-Strauss syndrome, and idiopathic pauci-immune necrotizing crescentic glomerulonephritis are associated with myeloperoxidase (MPO)-specific anti-neutrophil cytoplasmic autoantibodies (ANCAs).
-  (Immunoglobulin gamma-1 heavy chain) is a component of [this complex].
  Evidence (PMID 27464484; Homo sapiens): Although MPO-ANCAs of the IgA isotype are sometimes found in patients with IgA nephropathy or IgA vasculitis45, isotypes other than IgG have not been reported in patients with typical AAV, with the exception of a single patient with pauci-immune crescentic glomerulonephritis

Regulated entity: MPO-ANCA
Identifier: SIGNOR-C474
Members: 